Relations of Homo sapiens KLC1-AS1 in Comparative Toxicogenomics Database, through Pathway Commons

KLC1-AS1 is affected by gold molecular entity [PMID 34973136].